Organism: Homo sapiens

Receptors in cell-cell communication lists:
1. PDGFRA (Platelet-derived growth factor receptor alpha): listed by Baccin 2019 (via LIANA), EMBRACE (via LIANA), NicheNet v2
2. PDGFRB (Platelet-derived growth factor receptor beta): listed by Baccin 2019 (via LIANA), EMBRACE (via LIANA), NicheNet v2
3. ART1 (GPI-linked NAD(P)(+)--arginine ADP-ribosyltransferase 1): listed by Baccin 2019 (via LIANA), EMBRACE (via LIANA)
4. ITGAV (Integrin alpha-V): listed by EMBRACE (via LIANA), NicheNet v2
5. LRP1 (Prolow-density lipoprotein receptor-related protein 1): listed by EMBRACE (via LIANA), NicheNet v2
6. S1PR1 (Sphingosine 1-phosphate receptor 1): listed by EMBRACE (via LIANA), NicheNet v2

Ligand: SI
Protein name: Sucrase-isomaltase, intestinal